NDRG3 (NDRG family member 3)
Signalling relations curated in SPIKE. Organism: Homo sapiens.

Upstream: ATR regulates (effect not stated) NDRG3 by phosphorylation. Stokes et al (Comb Lab) [Stokes 2007, PMID 18077418]
Interacts with: SPEN (IP) [PMID 16713569]